# U3 small nucleolar RNA-associated protein 14
KEGG ortholog K14567
Symbol: UTP14

[Pathways]
  Ribosome biogenesis in eukaryotes (map03008)

[Functional classification]
  KEGG Orthology (KO) > Brite Hierarchies > Protein families: genetic information processing > Ribosome biogenesis
  Ribosome biogenesis > Eukaryotic type > 90S particles > U3 small nucleolar RNA-associated proteins

[Genes in model organisms]
  Homo sapiens (human): UTP14A, UTP14C
  Mus musculus (house mouse): Utp14b, Utp14a
  Drosophila melanogaster (fruit fly): CG12301
  Caenorhabditis elegans (nematode): F27C1.6
  Saccharomyces cerevisiae (budding yeast): UTP14
  Arabidopsis thaliana (thale cress): AT4G02400, AT5G08600
  Rattus norvegicus (rat): 102551819, Utp14a
  Danio rerio (zebrafish): si:dkey-251i10.3
  Schizosaccharomyces pombe (fission yeast): utp14
  Oryza sativa japonica (Japanese rice): 4332800

[References]
  Dragon F et al. A large nucleolar U3 ribonucleoprotein required for 18S ribosomal RNA biogenesis. Nature 417:967-70 (2002) doi:10.1038/nature00769
